NAD(+) biosynthesis in Klebsiella pneumoniae subsp. pneumoniae (strain ATCC 700721 / MGH 78578)

Class: Cofactor biosynthesis

Sub-pathway: deamido-NAD(+) from nicotinate D-ribonucleotide
Step 1 of 1: Probable nicotinate-nucleotide adenylyltransferase, gene nadD (KPN78578_06600), UniProt A6T6A0, EC 2.7.7.18
  nicotinate beta-D-ribonucleotide + ATP + H(+) = deamido-NAD(+) + diphosphate [RHEA:22860]
  Evidence for the pathway: by sequence model
